DBP (D site of albumin promoter (albumin D-box) binding protein)
Signalling relations curated in SPIKE. Organism: Homo sapiens.

Interacts with: XRCC4 [PMID 15140983]; WRN [PMID 15140983]; XRCC5 [PMID 15140983]; MRE11 [PMID 15140983]; RCOR1 [PMID 15140983]; NAP1L1 [PMID 15140983]; PARP1 [PMID 15140983]; DEK [PMID 15140983]; SF3B1 [PMID 15140983]; SF3B3 [PMID 15140983]; NFIA [PMID 2767055]; SMC1A [PMID 15140983]; MSH3 [PMID 15140983]; MSH2 [PMID 15140983]; USP7 [PMID 15140983]; PCNA [PMID 15140983]; MSH6 [PMID 15140983]; GTF2I [PMID 15140983]; XRCC6 [PMID 15140983]; DDX42 [PMID 15140983]; CHD3 [PMID 15140983]; BTAF1 [PMID 15140983]; EMD [PMID 15140983]; BLM [PMID 15140983]; ADNP [PMID 15140983]
Interacts with: RUVBL1 [PMID 15140983]; SMARCA5 [PMID 15140983]; BRCA1 [PMID 15140983]; PPP1CA [PMID 15140983]; RAD50 [PMID 15140983]; PRKDC [PMID 15140983]; POLR1A [PMID 15140983]; RBBP4 [PMID 15140983]; SMARCA4 [PMID 15140983]; SMARCA1 [PMID 15140983]; SMARCD1 [PMID 15140983]; SMARCC2 [PMID 15140983]; SMARCC1 [PMID 15140983]; SMARCE1 [PMID 15140983]; LMNA [PMID 15140983]; MCM2 [PMID 15140983]; PRPF19 [PMID 15140983]; SYNCRIP [PMID 15140983]; IMPDH2 [PMID 15140983]; HDAC2 [PMID 15140983]; GZMB [PMID 17363894]; SUPT16H [PMID 15140983]